CTP biosynthesis via de novo pathway in Xylella fastidiosa (strain 9a5c)

Class: Pyrimidine metabolism

Sub-pathway: UDP from UMP (UMPK route)
Step 1 of 1: Uridylate kinase, gene pyrH (XF_1058), UniProt Q9PEH0, EC 2.7.4.22
  UMP + ATP = UDP + ADP [RHEA:24400]
  Regulation: Inhibited by UTP.
  Location: Cytoplasm
  Function: Catalyzes the reversible phosphorylation of UMP to UDP.
  Evidence for the pathway: by sequence model

Sub-pathway: CTP from UDP
Step 2 of 2: CTP synthase, gene pyrG (XF_1288), UniProt Q9PDU1, EC 6.3.4.2
  UTP + L-glutamine + ATP + H2O = CTP + L-glutamate + ADP + phosphate + 2 H(+) [RHEA:26426]
  L-glutamine + H2O = L-glutamate + NH4(+) [RHEA:15889]
  UTP + NH4(+) + ATP = CTP + ADP + phosphate + 2 H(+) [RHEA:16597]
  Regulation: Allosterically activated by GTP, when glutamine is the substrate; GTP has no effect on the reaction when ammonia is the substrate. The allosteric effector GTP functions by stabilizing the protein conformation that binds the tetrahedral intermediate(s) formed during glutamine hydrolysis. Inhibited by the product CTP, via allosteric rather than competitive inhibition.
  Function: Catalyzes the ATP-dependent amination of UTP to CTP with either L-glutamine or ammonia as the source of nitrogen. Regulates intracellular CTP levels through interactions with the four ribonucleotide triphosphates.
  Evidence for the pathway: by sequence model
